# antisense regulator of RalR protein
KEGG ortholog K19780
Symbol: ralA, rcbA

Genes in model organisms:
* Escherichia coli K-12 MG1655: rcbA
